Relations of Homo sapiens SLU7 in Comparative Toxicogenomics Database, through Pathway Commons
Gene-to-gene relations here were derived automatically, often by joining two papers through a shared chemical. They need not mean that one gene acts on the other.

SLU7 has its expression controlled by PIK3CA [PMID 20453058]; PPARA [PMID 19710929].
SLU7 is affected by 3-methylcholanthrene [PMID 20348232]; 4-phenylbutyric acid [PMID 14583596]; CGP 52608 [PMID 28238834]; Copper [PMID 24690739]; FR900359 [PMID 37730182]; N(alpha)-methyl-L-tryptophan [PMID 31054353]; Zinc deficiency [PMID 18593933]; acrylamide [PMID 32763439]; benzo[a]pyrene [PMID 20064835, 22228805, 27901495]; benzo[a]pyrene diol epoxide I [PMID 20018196, 26238291]; cobalt dichloride [PMID 19320972]; copper(II) oxide [PMID 22077320]; copper(II) sulfate [PMID 19549813]; cyclosporin A [PMID 25562108]; dicrotophos [PMID 28302478]; disulfiram [PMID 24690739]; ethyl methanesulfonate [PMID 23649840]; formaldehyde [PMID 23649840]; methyl methanesulfonate [PMID 23649840, 26011545]; pirinixic acid [PMID 19710929]; ribonucleotide; trichostatin A [PMID 28542535]; urethane [PMID 28818685]; valproic acid [PMID 23179753, 25979313].
SLU7 is in a complex with AHR; RORA.